Rgs11 (MGI:MGI:1354739)
GO-CAM causal activity model. Organism: Mus musculus.

Annotated activities:
- Rgs11 has GTPase activator activity [PMID 11342430]
- Rgs11 acts causally upstream of or within G protein-coupled receptor signaling pathway [PMID 11342430]
- Rgs11 has protein binding [PMID 15897264]
Other statements:
- Rgs11 (located in dendrite terminus (part of ON-bipolar cell)) [PMID 22689652]
- Rgs11 (part of protein-containing complex) [PMID 18468998]